Ornithine carbamoyltransferase 2, catabolic (gene ARCB2, UniProt P65606, HMDBP12577); also called OTCase 2

Organism: Streptococcus agalactiae 2603V/R
EC: 2.1.3.3
Specific function: Reversibly catalyzes the transfer of the carbamoyl group from carbamoyl phosphate (CP) to the N(epsilon) atom of ornithine (ORN) to produce L-citrulline.
Domains: OTCace (PF00185), OTCace_N (PF02729)

Pathways
Arginine biosynthesis (map00220); Biosynthesis of amino acids (map01230); Biosynthesis of secondary metabolites (map01110); L-arginine degradation via ADI pathway

Associated metabolites
Carbamoyl

Gene Ontology
Biological process: arginine catabolic process to ornithine; arginine deiminase pathway
Cellular component: cytoplasm
Molecular function: amino acid binding; ornithine carbamoyltransferase activity

References
PMID 12200547